RAD51 (RAD51 homolog (S. cerevisiae))
Signalling relations curated in SPIKE. Organism: Homo sapiens.

Member of: BECC (complex); Recombinase (complex)
Upstream: CHEK1 activates (+) RAD51 by phosphorylation. promotes homologous recombination [Branzei 2008, PMID 18285803]
Upstream: TP53 inhibits (-) RAD51 by transcription regulation [Arias-Lopez 2005, PMID 16322760]
Upstream: RECQL5 inhibits (-) RAD51 by physical interaction [Schwendener 2010, PMID 20348101]
Upstream: E2F1 activates (+) RAD51 by transcription regulation [Shen 2007, PMID 17218262]
Upstream: E2F1-3 activates (+) RAD51 by transcription regulation [Iwanaga 2004, PMID 15467751]
Upstream: ABL1 activates (+) RAD51 by phosphorylation [Chen 1999, PMID 10212258]
Upstream: ABL1 inhibits (-) RAD51 by phosphorylation [Colicelli 2010, PMID 20841568] [ 0, PMID 9461559]
Upstream: RAD52 activates (+) RAD51 by physical interaction [Kurumizaka 1999, PMID 10448035]
Downstream: RAD51 activates (+) RAD52 by physical interaction [Kurumizaka 1999, PMID 10448035]
Interacts with: ssDNA [PMID 15703751]; BRCA1 (IP) [PMID 16713569]; KPNA6 (IP) [PMID 16713569]; EIF2D (IP) [PMID 17353931]; CAB39 (IP) [PMID 17353931]; POLN (IP) [PMID 19995904]; SPSB1 [PMID 18449195]; ERCC2 (IP) [PMID 12359753]; TP53 (IP) [PMID 16713569]; EVL [PMID 19725871]; SFPQ (IP) [PMID 17478428]; CHD3 (IP) [PMID 16169070]; BLM [PMID 11278509]; UIMC1 [PMID 17525340]; UBE2I (IP) [PMID 16713569]; BRCA2 (Y2H) [PMID 9560268, 15703751, 17145710, 17541404]; ABRAXAS1 [PMID 17525340]; KPNA5 (IP) [PMID 16713569]; ABL1 [PMID 19427856]; RAD51AP1 (Y2H) [PMID 17145710]; TIMM13 (IP) [PMID 17353931]; DNAJA3 (IP) [PMID 16713569]; VIM (IP) [PMID 16169070]; RAD51C (IP) [PMID 12427746, 15065660, 16395335]; RAD51 (Y2H) [PMID 9396801]
Interacts with: RAD51 (Y2H) [PMID 9396801]; RAD52 (Y2H) [PMID 12750383, 17145710]; RAD51D (Y2H) [PMID 10749867]; Tubulin gamma (IP) [PMID 15897881]